# pyridoxal phosphate phosphatase PHOSPHO2
KEGG ortholog K13248
Symbol: PHOSPHO2
EC: 3.1.3.74

[Reactions catalysed]
Pyridoxal phosphate + H2O <=> Pyridoxal + Orthophosphate (R00173)
Pyridoxine + Orthophosphate <=> Pyridoxine phosphate + H2O (R01911)
Pyridoxamine + Orthophosphate <=> Pyridoxamine phosphate + H2O (R02494)

[Pathways]
Vitamin B6 metabolism (map00750)
Metabolic pathways (map01100)
Biosynthesis of cofactors (map01240)

[Functional classification]
KEGG Orthology (KO) > Brite Hierarchies > Protein families: metabolism > Protein phosphatases and associated proteins
Enzymes > 3. Hydrolases > 3.1  Acting on ester bonds > 3.1.3  Phosphoric-monoester hydrolases > 3.1.3.74  pyridoxal phosphatase
Protein phosphatases and associated proteins > HAD phosphatases > Other HAD phosphatases

[Genes in model organisms]
Homo sapiens (human): PHOSPHO2
Mus musculus (house mouse): Phospho2
Drosophila melanogaster (fruit fly): CG12237, CG14212
Arabidopsis thaliana (thale cress): PEPC1, PS2, AT4G29530
Rattus norvegicus (rat): Phospho2
Danio rerio (zebrafish): phospho2
Oryza sativa japonica (Japanese rice): 4324597, 4328780

[Cross-references]
GO: 0033883

[References]
Roberts SJ et al. Probing the substrate specificities of human PHOSPHO1 and PHOSPHO2. Biochim Biophys Acta 1752:73-82 (2005) doi:10.1016/j.bbapap.2005.06.009
